One subsystem of Ecoli-GEM, a genome-scale metabolic model of Escherichia coli str. K-12 substr. MG1655: 8 reactions and 10 genes.

1. Isocitrate lyase, EC 4.1.3.1
   Isocitrate -> Glyoxylate + Succinate  (cytosol)
   Genes: aceA

2. Malate synthase, EC 2.3.3.9
   Acetyl-CoA + Glyoxylate + H2O -> CoA + H+ + L-Malate  (cytosol)
   Genes: aceB or glcB

3. Malic enzyme (NAD), EC 1.1.1.38, 1.1.1.39
   L-Malate + NAD+ -> CO2 + NADH + Pyruvate  (cytosol)
   Genes: maeA

4. Malic enzyme (NADP), EC 1.1.1.40
   L-Malate + NADP+ -> CO2 + NADPH + Pyruvate  (cytosol)
   Genes: maeB

5. Inorganic diphosphatase, EC 3.6.1.1
   H2O + Diphosphate -> H+ + 2 Phosphate  (cytosol)
   Genes: umpG or ppx or ppa

6. Inorganic triphosphatase, EC 3.6.1.25
   H2O + Inorganic triphosphate -> H+ + Phosphate + Diphosphate  (cytosol)
   Genes: ppx or umpG

7. Phosphoenolpyruvate carboxylase, EC 4.1.1.31
   CO2 + H2O + Phosphoenolpyruvate -> H+ + Oxaloacetate + Phosphate  (cytosol)
   Genes: ppc

8. Phosphoenolpyruvate carboxykinase, EC 4.1.1.49
   ATP + Oxaloacetate -> ADP + CO2 + Phosphoenolpyruvate  (cytosol)
   Genes: pck

Genes: aceA, aceB, glcB, maeA, maeB, umpG, ppx, ppa, ppc, pck

Subsystem: Anaplerotic Reactions